ASB2 (Homo sapiens): relations recorded in Comparative Toxicogenomics Database
Gene-to-gene relations here were derived automatically, often by joining two papers through a shared chemical. They need not mean that one gene acts on the other.

ASB2 has its expression controlled by AHR [PMID 20064835]; TGFB1 [PMID 21768398].
ASB2 is affected by 2,3,7,8-tetrachlorodibenzodioxine [PMID 20064835, 20106945, 20819909, 21632981, 26290441, 27913140]; 5-azacytidine [PMID 20823114]; Aflatoxin B2 alpha [PMID 30157460]; Tungsten carbide [PMID 20105288]; aflatoxin B1 [PMID 30157460]; aldehyde [PMID 25014914]; all-trans-retinoic acid [PMID 33167477]; aristolochic acid A [PMID 33212167]; benzo[a]pyrene [PMID 20064835, 20106945, 21632981, 21871943, 22316170, 27901495 and 2 more]; benzo[e]pyrene [PMID 30157460]; butanal [PMID 26079696]; cisplatin [PMID 27594783]; cobalt atom [PMID 20105288]; cobalt dichloride [PMID 20105288]; copper(II) sulfate [PMID 19549813]; cyclosporin A [PMID 25562108]; diuron [PMID 35967413]; doxorubicin [PMID 29803840]; hexadecanoic acid [PMID 32347412]; lead(0) [PMID 19921347]; methapyrilene [PMID 30157460]; ozone [PMID 35430440]; pentanal [PMID 26079696]; progesterone [PMID 21768398]; propanal [PMID 26079696].
ASB2 is affected by quercetin [PMID 21632981]; rotenone [PMID 29955902, 32937126]; silicon dioxide [PMID 25895662]; tamibarotene [PMID 17229644]; trichostatin A [PMID 24935251]; triclosan [PMID 30510588]; tris(2-butoxyethyl) phosphate [PMID 29024780]; urethane [PMID 28818685]; valproic acid [PMID 28001369, 29154799].